C20 sphinganine + NADP(+) = 3-oxoeicosasphinganine + NADPH + H(+)
Rhea reaction RHEA:33695

Participants:
- C20 sphinganine [C20 sphinganine(1+)]: CHEBI:64887; formula C20H44NO2, charge 1; SMILES CCCCCCCCCCCCCCCCC[C@@H](O)[C@@H]([NH3+])CO
- NADP(+) [NADP(3−)]: CHEBI:58349; formula C21H25N7O17P3, charge -3; SMILES NC(=O)c1ccc[n+]([C@@H]2O[C@H](COP(=O)([O-])OP(=O)([O-])OC[C@H]3O[C@@H](n4cnc5c(N)ncnc54)[C@H](OP(=O)([O-])[O-])[C@@H]3O)[C@@H](O)[C@H]2O)c1
- 3-oxoeicosasphinganine [C20 3-dehydrosphinganine(1+)]: CHEBI:65073; formula C20H42NO2, charge 1; SMILES CCCCCCCCCCCCCCCCCC(=O)[C@@H]([NH3+])CO
- NADPH [NADPH(4−)]: CHEBI:57783; formula C21H26N7O17P3, charge -4; SMILES NC(=O)C1=CN([C@@H]2O[C@H](COP(=O)([O-])OP(=O)([O-])OC[C@H]3O[C@@H](n4cnc5c(N)ncnc54)[C@H](OP(=O)([O-])[O-])[C@@H]3O)[C@@H](O)[C@H]2O)C=CC1
- H(+) [hydron]: CHEBI:15378; formula H, charge 1; SMILES [H+]
Reaction SMILES (left to right): CCCCCCCCCCCCCCCCC[C@@H](O)[C@@H]([NH3+])CO.NC(=O)C1=CC=C[N+]([C@@H]2O[C@H](COP(=O)([O-])OP(=O)([O-])OC[C@H]3O[C@@H](N4C=NC5=C4N=CN=C5N)[C@H](OP(=O)([O-])[O-])[C@@H]3O)[C@@H](O)[C@H]2O)=C1>>CCCCCCCCCCCCCCCCCC(=O)[C@@H]([NH3+])CO.NC(=O)C1=CN([C@@H]2O[C@H](COP(=O)([O-])OP(=O)([O-])OC[C@H]3O[C@@H](N4C=NC5=C4N=CN=C5N)[C@H](OP(=O)([O-])[O-])[C@@H]3O)[C@@H](O)[C@H]2O)C=CC1.[H+]
Status: approved, chemically balanced.
